Organism: Synechococcus sp. (strain CC9311)

Sub-pathway: CO(2) and NH(3) from urea (urease route)
Step 1 of 1: Urease subunit gamma, gene ureA (sync_2877), UniProt Q0I658, EC 3.5.1.5
  urea + 2 H2O + H(+) = hydrogencarbonate + 2 NH4(+) [RHEA:20557]
  Location: Cytoplasm
  Evidence for the pathway: by sequence model
Step 1 of 1: Urease subunit beta, gene ureB (sync_2878), UniProt Q0I657, EC 3.5.1.5
  urea + 2 H2O + H(+) = hydrogencarbonate + 2 NH4(+) [RHEA:20557]
  Location: Cytoplasm
  Evidence for the pathway: by sequence model
Step 1 of 1: Urease subunit alpha, gene ureC (sync_2879), UniProt Q0I656, EC 3.5.1.5
  urea + 2 H2O + H(+) = hydrogencarbonate + 2 NH4(+) [RHEA:20557]
  Cofactors: Ni cation
  Location: Cytoplasm
  Evidence for the pathway: by sequence model

Pathway: urea degradation (nitrogen metabolism) in Synechococcus sp. (strain CC9311).
